Slc2a12 (MGI:MGI:3052471)
Organism: Mus musculus
Type: Gene Ontology causal activity model

Annotated activities:
- Slc2a12 acts causally upstream of or within D-glucose transmembrane transport [PMID 23041416]
- Slc2a12 has protein binding; input Tert; occurs in myoblast [PMID 24970747]
Other statements:
- Slc2a12 (located in membrane) [PMID 23041416]